SRPRB (Homo sapiens): relations recorded in Comparative Toxicogenomics Database
This database curates links between chemicals and genes. Its gene-to-gene pairs are inferred by rule, often only because both genes are linked to the same chemical, so the cited papers may not show a direct effect.

SRPRB has its expression controlled by PIK3CA [PMID 20453058].
SRPRB has its state changed by ADIPOQ [PMID 19081562, 27156127]; AKR1C3 [PMID 19010312, 20036328, 27156127]; BMP15 [PMID 22366471, 27156127]; BMP2 [PMID 23313114, 27156127]; CGA [PMID 19501113, 20378682, 22451503, 27156127]; CGB3 [PMID 8263139, 18191855, 19368227, 20130263, 22429990, 22461451 and 2 more]; CGB5 [PMID 8263139, 18191855, 19368227, 20130263, 22429990, 22461451 and 2 more]; CGB8 [PMID 8263139, 18191855, 19368227, 20130263, 22429990, 22461451 and 2 more]; COMT [PMID 15288375, 27156127]; CYP19A1 [PMID 9435150, 16024248, 16030167, 16054388, 16569475, 21259292 and 4 more]; CYP1A1 [PMID 27156127, 31374317]; CYP2C19 [PMID 9714305, 27156127]; ESR1 [PMID 16061840, 27156127]; ESRRA [PMID 20351196, 27156127]; FGF8 [PMID 27156127]; FGF9 [PMID 22798350, 27156127]; FSHB [PMID 8263139, 17028438, 18535249, 19081562, 19501113, 22067323 and 12 more]; GDF9 [PMID 22366471, 27156127]; HSD17B1 [PMID 16054388, 18855374, 27156127]; HSD17B12 [PMID 16166196, 17280614, 17641292, 27156127]; HSD17B2 [PMID 16054388, 27156127]; HSD17B4 [PMID 16054388, 27156127]; HSD17B7 [PMID 16054388, 27156127]; IGF1 [PMID 17656051, 19081562, 21239528, 21315524, 22798350, 23152920 and 2 more]; IGF2 [PMID 24055520, 27156127].
SRPRB has its state changed by LHB [PMID 8263139, 19394185, 23433069, 27156127]; NAMPT [PMID 23315983, 27156127]; OGA; PRL [PMID 2943108, 12650681, 27156127]; SULT1E1 [PMID 27156127]; TGFB1 [PMID 18635743, 27156127]; TNF [PMID 16030167, 27156127].
SRPRB is affected by 17beta-estradiol [PMID 27156127, 31614463]; 2-palmitoylglycerol [PMID 37199045]; Bisphenol B [PMID 34186270]; CGP 52608 [PMID 28238834]; Enterolactone [PMID 19167446]; all-trans-retinoic acid [PMID 33167477]; aristolochic acid A [PMID 33212167]; benzo[a]pyrene diol epoxide I [PMID 19150397]; bisphenol A [PMID 30903817, 34186270]; bisphenol F [PMID 31601247]; caffeine [PMID 35688186]; carbamazepine [PMID 25979313]; copper(II) sulfate [PMID 19549813]; coumestrol [PMID 19167446]; cyclosporin A [PMID 19770486, 20106945, 21632981, 25562108, 27989131]; dicrotophos [PMID 28302478]; enzyme inhibitor [PMID 23301498]; fulvestrant [PMID 31601247]; hydrogen peroxide [PMID 20044591]; ivermectin [PMID 32959892]; perfluorooctanoic acid [PMID 35266797]; ribonucleotide; temozolomide [PMID 31758290]; testosterone [PMID 33359661]; thapsigargin [PMID 22378314].
SRPRB is affected by trichostatin A [PMID 28542535]; tunicamycin [PMID 22378314, 29453283]; valproic acid [PMID 23179753, 29154799].
SRPRB is in a complex with ESR1; RORA.